Reaction: (9E)-octadecenoate (MNXM1364394) [side 1] + H(+) (MNXM1) [side 2] + ADP (MNXM40333) [side 2] + phosphate (MNXM9) [side 2] = (9E)-octadecenoate (MNXM1364394) [side 2] + ATP (MNXM3) [side 2] + H2O (WATER) [side 2]
Mass and charge balanced. Transport between compartments.

The same reaction in each source database:
- BiGG: ADP C10H12N5O10P2 [cytosol] + H+ [cytosol] + Phosphate [cytosol] + Elaidic acid [extracellular] = ATP C10H12N5O13P3 [cytosol] + H2O H2O [cytosol] + Elaidic acid [cytosol]
- VMH: Water [cytosol] + ATP [cytosol] + elaidate [cytosol] => h [cytosol] + ADP [cytosol] + hydrogenphosphate [cytosol] + elaidate [extracellular]

Names: ATP-binding Cassette (ABC)
EC numbers: 3.A.1.211.1
Source identifiers: BiGG r1519, VMH r1519
MetaNetX MNXR105491
